Flavonoid Phytoalexin Biosynthesis (MetaCyc pathway class)

ModelSEED biochemistry holds 1 reactions in this class.

Broader classes: Flavanone Biosynthesis; Phytoalexin Biosynthesis; Flavonoid Biosynthesis; Phenylpropanoid Derivative Biosynthesis; Secondary Metabolite Biosynthesis

Reactions placed directly in the class:
S-Adenosyl-L-methionine + Naringenin <=> S-Adenosyl-homocysteine + H+ + Sakuranetin
  S-adenosyl-L-methionine:(2S)-5,7,4'-trihydroxyflavanone 7-O-methyltransferase, rxn16633; EC 2.1.1.232